Reaction catalysed:
- (3Z)-phycoerythrobilin + 2 oxidized 2[4Fe-4S]-[ferredoxin] = biliverdin IXalpha + 2 reduced 2[4Fe-4S]-[ferredoxin] + 4 H(+)
Rhea reactions: (3Z)-phycoerythrobilin + 2 oxidized 2[4Fe-4S]-[ferredoxin] = biliverdin IXalpha + 2 reduced 2[4Fe-4S]-[ferredoxin] + 4 H(+) (RHEA:25359)

Swiss-Prot proteins (2 in 2 organisms):
- Myxococcales bacterium: JNJ46_28850 (P0DYC8)
- Prochlorococcus phage P-SSM2: pebS (Q58MU6)

This is EC 1.3.7.6, phycoerythrobilin synthase.
Class: Oxidoreductases (EC 1.-.-.-) > Acting on the CH-CH group of donors (EC 1.3.-.-) > With an iron-sulfur protein as acceptor (EC 1.3.7.-)
Comments:
- This enzyme, from a cyanophage infecting oceanic cyanobacteria of the Prochlorococcus genus, uses a four-electron reduction to carry out the reactions catalyzed by EC 1.3.7.2 and EC 1.3.7.3.
- 15,16-Dihydrobiliverdin is formed as a bound intermediate.
- Free 15,16-dihydrobiliverdin can also act as a substrate to form phycoerythrobilin.
